Organisms with evidence: Niallia circulans
Source: MetaCyc
The source copy stores no step order; order and directions below are inferred from shared metabolites.

Reactions in order:
1. a BtrI [glutamyl-carrier protein] + L-glutamate + ATP => an L-glutamyl-[BtrI L-glutamyl-carrier protein] + ADP + phosphate (EC 6.2.1.39)
   enzyme: [BtrI acyl-carrier protein]--L-glutamate ligase [Bacillus circulans], encoded by btrJ (Q4H4E7); cofactors: Mg2+; activated by Mn2+
   follows step 5
2. an L-glutamyl-[BtrI L-glutamyl-carrier protein] + H+ => a 4-amino butanoyl-[BtrI L-glutamyl-carrier protein] + CO2 (EC 4.1.1.95)
   enzyme: L-glutamyl-[BtrI acyl-carrier protein] decarboxylase [Bacillus circulans], encoded by btrK (Q2L4H3); cofactors: pyridoxal 5'-phosphate
3. a 4-amino butanoyl-[BtrI L-glutamyl-carrier protein] + L-glutamate + ATP => a 4-(γ-L-glutamylamino)butanoyl-[BtrI L-glutamyl-carrier protein] + ADP + phosphate + H+ (EC 6.2.1.39)
   enzyme: 4-amino butanoyl-[BtrI acyl-carrier protein]--L-glutamate ligase [Bacillus circulans], encoded by btrJ (Q4H4E7); cofactors: Mg2+; activated by Mn2+
4. a 4-(γ-L-glutamylamino)butanoyl-[BtrI L-glutamyl-carrier protein] + oxygen + FMNH2 => a 4-(γ-L-glutamylamino)-(S)-2-hydroxy-butanoyl-[BtrI L-glutamyl-carrier protein] + H2O + FMN + H+ (EC 1.14.14.13)
   enzyme: 4-(L-γ-glutamylamino)butanoyl-[BtrI acyl-carrier protein] monooxygenase [Bacillus circulans], encoded by btrO (Q4H4E5); cofactors: FMN
5. a 4-(γ-L-glutamylamino)-(S)-2-hydroxy-butanoyl-[BtrI L-glutamyl-carrier protein] + ribostamycin => γ-L-glutamyl-butirosin B + a BtrI [glutamyl-carrier protein] + H+ (EC 2.3.2.19)
   enzyme: ribostamycin:(S)-2-hydroxy-4-glutamyl-4-aminobutanoyl-[BtrI acyl-carrier protein] (S)-2-hydroxy-4-glutamyl-4-aminobutanoate transferase [Bacillus circulans], encoded by btrH (Q4H4E9)
6. γ-L-glutamyl-butirosin B => butirosin B + 5-oxo-L-proline (EC 4.3.2.6)
   enzyme: γ-L-glutamyl-butirosin B γ-glutamyl cyclotransferase [Bacillus circulans], encoded by btrG (Q4H4F0)
7. butirosin B => butirosin A (EC 5.1.3.-)
   enzyme: butirocin epimerase, gene not recorded

Genes (5): btrJ, btrK, btrO, btrH, btrG

This is the pathway butirosin biosynthesis

Identifier: PWY-7019
Pathway class: Antibiotic Biosynthesis
Part of: superpathway of butirocin biosynthesis
Expected taxonomic range: Bacteria
